Pathway figure: Negative Regulation of FGFR (Fibroblast Growth Factor Receptor) Signaling
Paper: Negative Regulation of FGFR (Fibroblast Growth Factor Receptor) Signaling. Patrycja Szybowska, et al. Cells. 2021 Jun;10(6):1342. PMC8226934, F1
Text mining of the figure suggests these Homo sapiens genes: PDK1, MTOR, PTPRG, FRS2, GRB2, GAB1, GRB14, TF

Caption: Turning off FGFR signaling. Endocytosis, dephosphorylation by phosphatases, inhibitory adaptor proteins competing for target and negative feedback phosphorylation loops are all mechanisms that act to turn off FGFR signaling. The four main FGFR signaling pathways, Ras-MAPK, PI3K-AKT, PLCγ-PKC and STAT pathway are indicated in gray. Green arrows indicate a negative regulatory mechanism. Tf, transcription factor, ER, endoplasmic reticulum. Created with BioRender.com, accessed on 1 May 2021.
